Pathway figure: Site of action of the Wnt signaling pathway inhibitors that are in current or were in past clinical trials
Paper: Wnt/β-catenin Signalling Pathway in Uterine Leiomyoma: Role in Tumor Biology and Targeting Opportunities. Malak El Sabeh, et al. Mol Cell Biochem. ;476(9):3513-3536. PMC9235413, F5
Automatic matches of the figure's words to Homo sapiens gene names (unchecked): GSK3B, APC, CTNNB1, LRP5, PORCN
Automatic matches of the figure's words to Mus musculus gene names (unchecked): Gsk3b, Apc, Ctnnb1, Lrp5, Porcn

Caption: Abbreviation: Wnt- Wingless-Type MMTV Integration Site Family; FZD- frizzled; LRP- low-density lipoprotein receptor-related protein; Dvl- disheveled; GSK3- glycogen synthase kinase 3; CK1- casein kinase 1; TCF/LEF- T-cell factor/lymphoid enhancer factor; PORCN-Porcupine O-acyltransferase.
